Regulon: AzrR regulon
Species: Shewanella putrefaciens CN-32
Database: RegPrecise 3
Biological process: Superoxide stress response
Effector: Paraquat
Regulator family: [Other]
Regulator locus tag: Sputcn32_1018
Regulog: AzrR - Shewanellaceae
Regulator type: Transcription factor
Regulation mode: repressor
Size: 3 genes in 2 operons
Method: comparative genomics reconstruction; positions are relative to the first gene's start codon

Regulated operons:
Operon azrR
  Sites: CTTTATTTAATCTTGTAAAG at -104 (score 6.5); GTTTATTTAATCTGTTAAAG at -66 (score 5.1)
  azrR (Sputcn32_1018): putative transcriptional regulator of azoreductase, AsnC family
Operon azr-SO3586
  Sites: CTTTAACAGATTAAATAAAC at -100 (score 5.1); CTTTACAAGATTAAATAAAG at -62 (score 6.5)
  azr (Sputcn32_1017): NADPH-dependent FMN reductase
  SO3586 (Sputcn32_1016): Glyoxalase family protein
